SynGO synapse annotation of Plg
GO-CAM causal activity model. Organism: Mus musculus.
Rationale: tPA is involved via activation of plasmin (Fig. 4B) to convert proBDNF into the mature mBDNF. tPA-/- mice are deficient for L-LTP, which can be rescued by either application of tPA itself (Fig. 4A) or mBDNF (Fig. 1E). proBDNF is not able to rescue this phenotype (Fig. 2B) but needs the protease plasmin (Fig. 4B).. Experimental description: Literal: "Plasminogen-/- mice also exhibited severe impairment in L-LTP (Fig. 1F)"

Annotated activities:
1. activity of Plg [cell fractionation, cell-free assay, field potential recording, knockout, qualitative western immunoblotting: PMID 15486301]
   part of: trans-synaptic signaling by BDNF, modulating synaptic transmission (occurs in glutamatergic synapse (part of hippocampal formation)) [PMID 15486301]
2. activity of Plg [cell fractionation, cell-free assay, field potential recording, knockout, qualitative western immunoblotting: PMID 15486301]
   part of: trans-synaptic signaling by BDNF, modulating synaptic transmission (occurs in Schaffer collateral - CA1 synapse) [PMID 15486301]

Gene products: Plg